L-methionine degradation II

Organisms with evidence: Arabidopsis thaliana
Source: PlantCyc 17.0

Reactions in order:
1. L-methionine => methanethiol + (Z)-2-aminobutenoate + H+ (RXN-14301)
   no enzyme is linked to this step in the database
2. (Z)-2-aminobutenoate => 2-iminobutanoate (RXN-15121; spontaneous)
3. 2-iminobutanoate + H2O => 2-oxobutanoate + ammonium (EC 3.5.99.10; RXN-15123; spontaneous)

Identifier: PWY-701
Pathway class: L-methionine Degradation
References: PMID 17030798

Summary:
Methionine can be catabolized by three
